Guaiacol
Homo sapiens, Comparative Toxicogenomics Database, MeSH D006139

Guaiacol results in decreased activity of protein:
- CA1, CA2 (PMID 19231207)

Guaiacol binds to protein:
- ALB (PMID 11334365)

Interactions in context:
- COMT mutant form inhibits the reaction [catechol results in increased abundance of Guaiacol] (PMID 24141029)
